Fatty acid beta-oxidation via PISD-tethered lipid droplet-mitochondrion contacts (Human)
Organism: Homo sapiens
Type: Gene Ontology causal activity model
Curated with GO AI HUB. PISD isoform 2 (PISD-LD, UniProtKB:Q9UG56-2) on lipid droplets and PISD isoform 1 (PISD-M, UniProtKB:Q9UG56-3) on the mitochondrial outer membrane tether LDs to mitochondria independently of decarboxylase activity and recruit ATG2A/ATG2B, which are required for fatty acid transport from LDs to mitochondria for beta-oxidation; PISD-LD restrains SPART-mediated lipophagy by competing with LC3A/C (PMID:42439896). ATG2A/ATG2B lipid transfer activity is captured without a substrate: fatty acid cargo is inferred from tracer retention and reduced FAO after ATG2A/B double knockdown, not from a transfer assay. Placeholder terms pending GO term requests: GO:0140177 membrane-membrane adaptor activity (for 'lipid droplet-mitochondrion tether activity'), GO:0044232 organelle membrane contact site (for 'lipid droplet-mitochondrion contact site').

Activities:
1. membrane-membrane adaptor activity, enabled by PISD [direct assay: PMID 42439896]
   input: PISD [PMID 42439896]
   occurs in: mitochondrial outer membrane [PMID 42439896]
   part of: fatty acid beta-oxidation [PMID 42439896]
   directly positively regulates (+) step 2 (PISD membrane-membrane adaptor activity) [mutant phenotype: PMID 42439896]

2. membrane-membrane adaptor activity, enabled by PISD [direct assay: PMID 42439896]
   input: PISD [PMID 42439896]
   occurs in: lipid droplet [PMID 42439896]
   part of: fatty acid beta-oxidation [PMID 42439896]
   directly negatively regulates (-) step 3 (SPART autophagy cargo adaptor activity) [direct assay, mutant phenotype: PMID 42439896]
   directly positively regulates (+) step 5 (ATG2A lipid transfer activity) [direct assay, mutant phenotype: PMID 42439896]; step 4 (ATG2B lipid transfer activity) [direct assay, mutant phenotype: PMID 42439896]

3. autophagy cargo adaptor activity, enabled by SPART [direct assay: PMID 42439896]
   input: MAP1LC3A [PMID 42439896]; MAP1LC3C [PMID 42439896]
   occurs in: lipid droplet [PMID 42439896]
   part of: lipophagy [PMID 42439896]

4. lipid transfer activity, enabled by ATG2B [direct assay: PMID 31721365]
   occurs in: organelle membrane contact site [PMID 42439896]
   part of: fatty acid transport [PMID 42439896]

5. lipid transfer activity, enabled by ATG2A [direct assay: PMID 41296734]
   occurs in: organelle membrane contact site [PMID 42439896]
   part of: fatty acid transport [PMID 42439896]

Gene products: ATG2A, ATG2B, MAP1LC3A, MAP1LC3C, PISD, SPART